Road of Solid Tumor Survival: From Drug-Induced Endoplasmic Reticulum Stress to Drug Resistance
The Road of Solid Tumor Survival: From Drug-Induced Endoplasmic Reticulum Stress to Drug Resistance. Shulong Cao, et al. Front Mol Biosci. 2021;8:620514. PMC8076597, F1

The mechanism of drug-induced ERS caused drug resistance in intrinsic direction. Drugs induce ERS by ROS accumulation and Ca2+ overload. UPR is activated when ERS occurs. GRP78, which originally binds to the UPR sensors (i.e., PERK, IRE1α, and ATF6), inhibits their activation. GRP78 can upregulate the expression of lncRNA MIAT and Akt by positively regulating the expression of OCT4. AKT phosphorylation leads to drug resistance by promoting the proliferation of tumor cells. PERK trans-autophosphorylates after the dissociation of GRP78 and phosphorylates downstream eIF2α, which in turn activates CHOP by regulating the expression of ATF4. CHOP promotes protective autophagy, which leads to drug resistance by inhibiting mTORC1 and promoting the expression of the ATG5–ATG12–ATG16L complex. CHOP is also a mediator of apoptosis. miR-146a induces drug resistance by inhibiting CHOP-mediated apoptosis. Some intracellular drugs are pumped out of the tumor cells by P-gp that is increased by PERK, which in turn reduced drug-induced solid tumor cell apoptosis and led to drug resistance. IRE1α is activated after dissociating from GRP78, and the downstream XBP1 upregulates the expression of HSF1. HSF1 upregulates the expression of BAG3, which stabilizes the expression of antiapoptotic protein Mcl-1, thereby inhibiting apoptosis and leading to drug resistance. In addition, both IRE1α and ATF6 promote the expression of XBP1 and downstream HSF1. HSF1 promotes the expression of Beclin-1 through the RIPK1-MAPK8/9 axis, inducing protective autophagy that leads to drug resistance. IRE1α also triggers the Wnt signaling pathway and NF-κB to promote solid tumor cell survival, which subsequently leads to drug resistance.

Text mining of the figure suggests these Homo sapiens genes: HSF1, BAG3, XBP1, ATF4, ATF6, RIPK1, MAPK9, MAPK8, CTNNB1, ATG5, ATG12, TERT, TRAF2, MIAT
